Reaction: hydrogencarbonate (MNXM1094693) + urea (MNXM117) + ATP (MNXM3) = urea-1-carboxylate (MNXM1122) + H(+) (MNXM1) + ADP (MNXM40333) + phosphate (MNXM9)
Mass and charge balanced.
Compounds:
- hydrogencarbonate (MNXM1094693; chebi:17544), CHO3, charge -1, SMILES [H]OC(=O)[O-]
- urea (MNXM117; chebi:16199), CH4N2O, charge 0, SMILES [H]N([H])C(=O)N([H])[H]
- ATP (MNXM3; chebi:30616), C10H12N5O13P3, charge -4, SMILES NC1=NC=NC2=C1N=CN2[C@@H]1O[C@H](COP(=O)([O-])OP(=O)([O-])OP(=O)([O-])[O-])[C@@H](O)[C@H]1O
- urea-1-carboxylate (MNXM1122; chebi:15832), C2H3N2O3, charge -1, SMILES NC(=O)NC(=O)[O-]
- H(+) (MNXM1; mnx:PROTON), H, charge 1, SMILES [H+]
- ADP (MNXM40333; chebi:456216), C10H12N5O10P2, charge -3, SMILES NC1=NC=NC2=C1N=CN2[C@@H]1O[C@H](COP(=O)([O-])OP(=O)([O-])[O-])[C@@H](O)[C@H]1O
- phosphate (MNXM9; chebi:43474), HO4P, charge -2, SMILES [H]OP(=O)([O-])[O-]

The same reaction in each source database:
- BiGG: ADP C10H12N5O10P2 + 2 H+ + Phosphate + Allophanate C2H3N2O3 = ATP C10H12N5O13P3 + Bicarbonate + Urea CH4N2O
- BiGG: ADP C10H12N5O10P2 + H+ + Phosphate + Allophanate C2H3N2O3 = ATP C10H12N5O13P3 + Bicarbonate + Urea CH4N2O
- KEGG: ATP + Urea + HCO3- <=> ADP + Orthophosphate + Urea-1-carboxylate
- Rhea: urea + hydrogencarbonate + ATP = urea-1-carboxylate + ADP + phosphate + H(+)
- SABIO-RK: ATP + Urea + Hydrogencarbonate = ADP + Phosphate + Urea-1-carboxylate
- ModelSEED: ATP + Urea + H2CO3 = ADP + Phosphate + H+ + Allophanate
- VMH: ATP + Urea + Bicarbonate => h + ADP + hydrogenphosphate + Allophanate

Names: Urea carboxylase; Urea carboxylase, mitochondria; urea:carbon-dioxide ligase (ADP-forming); Urea:carbon-dioxide ligase (ADP-forming); R00774; urea carboxylase; urea carboxylase, mitochondria; R_URCBm
EC numbers: 6.3.4.6 (urea carboxylase)
Source identifiers: BiGG URCB, BiGG URCBm, BiGG UREASE, KEGG R00774, Rhea 20896, SABIO-RK 1126, ModelSEED rxn00560, ModelSEED rxn35318, VMH UCO2L, VMH UCO2Li
MetaNetX MNXR105149
